The Caulobacter Phage Putative Spanin 6 (Spanin6) Family (TC 1.M.6)
============================================================

Transporter Classification Database family. Class 1: Channels/Pores; subclass 1.M: .

The two proteins that comprise this family include an inner membrane and an outer membrane spanin component. Both have been identified and shown to be shared by several Caulobacter phage. However, only the larger of these two proteins (130 - 160 aas with1 or 2 N-terminal TMSs) are included in this family.